KLK14: innate immunity interactions
Curated in InnateDB. Organism: Homo sapiens.

- KLK14 interacts with SPINK5 (physical association). surface plasmon resonance, PMID 17596512; protein array, PMID 22588119
- SPINK5 physically interacts with KLK14 (physical interaction). protein array, PMID 22588119; surface plasmon resonance, PMID 10419450